Regulon: ArsR regulon
Organism: Bacillus halodurans C-125
Source: RegPrecise 3
Regulator type: Transcription factor
Regulation mode: repressor
Size: 2 genes in 2 operons
Method: comparative genomics reconstruction; positions are relative to the first gene's start codon
Biological process: Arsenic resistance
Effector: Arsenite; Cadmium, ion (Cd2+); Silver ion, (Ag+)
Regulator family: ArsR
Regulator locus tag: BH2996
Regulog: ArsR - Bacillales

Regulated operons:
Operon BH2995
  Site: ATCAAAAAAAATTGAT at -34 (score 6)
  BH2995: FAD dependent oxidoreductase
Operon arsR
  Sites: ATCAAAAAAAATTGAT at -91 (score 6); ATCAAAAAAAGTTGAT at -30 (score 5.8)
  arsR (BH2996): Transcriptional repressor of arsenical resistance, ArsR family
